(3R)-3-hydroxy-4-oxobutanoate + NAD(+) + H2O = (R)-malate + NADH + 2 H(+)
Rhea reaction RHEA:81419

Participants:
- (3R)-3-hydroxy-4-oxobutanoate: CHEBI:138809; formula C4H5O4, charge -1; SMILES O=C[C@H](O)CC(=O)[O-]
- NAD(+) [NAD(1−)]: CHEBI:57540; formula C21H26N7O14P2, charge -1; SMILES NC(=O)c1ccc[n+]([C@@H]2O[C@H](COP(=O)([O-])OP(=O)([O-])OC[C@H]3O[C@@H](n4cnc5c(N)ncnc54)[C@H](O)[C@@H]3O)[C@@H](O)[C@H]2O)c1
- H2O [water]: CHEBI:15377; formula H2O, charge 0; SMILES O
- (R)-malate [(R)-malate(2−)]: CHEBI:15588; formula C4H4O5, charge -2; SMILES O=C([O-])C[C@@H](O)C(=O)[O-]
- NADH [NADH(2−)]: CHEBI:57945; formula C21H27N7O14P2, charge -2; SMILES NC(=O)C1=CN([C@@H]2O[C@H](COP(=O)([O-])OP(=O)([O-])OC[C@H]3O[C@@H](n4cnc5c(N)ncnc54)[C@H](O)[C@@H]3O)[C@@H](O)[C@H]2O)C=CC1
- 2 x H(+) [hydron]: CHEBI:15378; formula H, charge 1; SMILES [H+]
Reaction SMILES (left to right): [H]C(=O)[C@H](O)CC(=O)[O-].NC(=O)C1=CC=C[N+]([C@@H]2O[C@H](COP(=O)([O-])OP(=O)([O-])OC[C@H]3O[C@@H](N4C=NC5=C4N=CN=C5N)[C@H](O)[C@@H]3O)[C@@H](O)[C@H]2O)=C1.[H]O[H]>>O=C([O-])C[C@@H](O)C(=O)[O-].NC(=O)C1=CN([C@@H]2O[C@H](COP(=O)([O-])OP(=O)([O-])OC[C@H]3O[C@@H](N4C=NC5=C4N=CN=C5N)[C@H](O)[C@@H]3O)[C@@H](O)[C@H]2O)C=CC1.[H+].[H+]
Status: approved, chemically balanced.
Gene Ontology function: GO:0004029 aldehyde dehydrogenase (NAD+) activity
Specific form of: an aldehyde + NAD(+) + H2O = a carboxylate + NADH + 2 H(+) (RHEA:16185)

Literature: PMID:39206375
